Organism: Desulforudis audaxviator (strain MP104C)

Member: Elongation factor P, gene efp (Daud_1005), UniProt B1I3C0
  Location: Cytoplasm
  Function: Involved in peptide bond synthesis. Stimulates efficient translation and peptide-bond synthesis on native or reconstituted 70S ribosomes in vitro. Probably functions indirectly by altering the affinity of the ribosome for aminoacyl-tRNA, thus increasing their reactivity as acceptors for peptidyl transferase.
  Evidence for the pathway: by sequence model

Pathway: polypeptide chain elongation (protein biosynthesis) in Desulforudis audaxviator (strain MP104C).
